MNXR147525: reaction in the MetaNetX namespace

Reaction: UDP + H(+) + O-beta-D-xylosylzeatin = UDP-alpha-D-xylose + zeatin
Mass and charge balanced.
Compounds:
- UDP (MNXM1102128; chebi:58223), C9H11N2O12P2, charge -3, SMILES O=C1C=CN([C@@H]2O[C@H](COP(=O)([O-])OP(=O)([O-])[O-])[C@@H](O)[C@H]2O)C(=O)N1
- H(+) (MNXM1; mnx:PROTON), H, charge 1, SMILES [H+]
- O-beta-D-xylosylzeatin (MNXM736816; chebi:17438), C15H21N5O5, charge 0, SMILES C/C(=C/CNC1=NC=NC2=C1N=CN2)CO[C@@H]1OC[C@@H](O)[C@H](O)[C@H]1O
- UDP-alpha-D-xylose (MNXM1363954; chebi:57632), C14H20N2O16P2, charge -2, SMILES O=C1C=CN([C@@H]2O[C@H](COP(=O)([O-])OP(=O)([O-])O[C@H]3OC[C@@H](O)[C@H](O)[C@H]3O)[C@@H](O)[C@H]2O)C(=O)N1
- zeatin (MNXM1371471; chebi:15333), C10H13N5O, charge 0, SMILES CC(=CCNC1=NC=NC2=C1N=CN2)CO
EC numbers: 2.4.1.203 (trans-zeatin O-beta-D-glucosyltransferase); 2.4.2.40 (zeatin O-beta-D-xylosyltransferase)

The same reaction in each source database:
- Rhea 14721: zeatin + UDP-alpha-D-xylose = O-beta-D-xylosylzeatin + UDP + H(+)
- SABIO-RK 2109: UDPxylose + Zeatin = UDP + O-beta-D-Xylosylzeatin
- SABIO-RK 9368: UDP-D-xylose + Zeatin = UDP + O-beta-D-Xylosylzeatin
